Compound: Hydromorphone
KEGG compound C07042

## Properties
Formula: C17H19NO3
Exact mass: 285.1365
Mol weight: 285.3377

## Comment
Same as: D08047

## Cross-references
CAS: 466-99-9
PubChem: 9254
ChEBI: 182788 5790
NIKKAJI: J5.904H
